Tetrahydrofolate + Formaldehyde <=> 5,10-Methylenetetrahydrofolate + H2O
KEGG reaction R09093

Equation
Tetrahydrofolate + Formaldehyde <=> 5,10-Methylenetetrahydrofolate + H2O

Compounds
H2O (C00001, H2O)
Formaldehyde (C00067, CH2O)
Tetrahydrofolate (C00101, C19H23N7O6)
5,10-Methylenetetrahydrofolate (C00143, C20H23N7O6)

Substrate-product pairs
Tetrahydrofolate / 5,10-Methylenetetrahydrofolate (RC00022)
Formaldehyde / 5,10-Methylenetetrahydrofolate (RC01795)

Comment
Non-enzymatic reaction

Cross-references
RHEA: 68267
